MNXR170400: reaction in the MetaNetX namespace

Reaction: hexadecanoyl phosphate (MNXM159186) + sn-glycerol 3-phosphate (MNXM66) = 1-hexadecanoyl-sn-glycero-3-phosphate (MNXM732965) + phosphate (MNXM9)
Mass and charge balanced.
Compounds:
- hexadecanoyl phosphate (MNXM159186; chebi:138436), C16H31O5P, charge -2, SMILES CCCCCCCCCCCCCCCC(=O)OP(=O)([O-])[O-]
- sn-glycerol 3-phosphate (MNXM66; chebi:57597), C3H7O6P, charge -2, SMILES O=P([O-])([O-])OC[C@H](O)CO
- 1-hexadecanoyl-sn-glycero-3-phosphate (MNXM732965; chebi:57518), C19H37O7P, charge -2, SMILES CCCCCCCCCCCCCCCC(=O)OC[C@@H](O)COP(=O)([O-])[O-]
- phosphate (MNXM9; chebi:43474), HO4P, charge -2, SMILES [H]OP(=O)([O-])[O-]

The same reaction in each source database:
- Rhea 54968: hexadecanoyl phosphate + sn-glycerol 3-phosphate = 1-hexadecanoyl-sn-glycero-3-phosphate + phosphate
